One subsystem of iECDH10B_1368, a genome-scale metabolic model of Escherichia coli str. K-12 substr. DH10B: 332 reactions and 237 genes (part 1 of 2).

- 1,2-Diacyl-sn-glycerol (didodecanoyl, n-C12:0) [periplasm] -> 1,2-Diacyl-sn-glycerol (didodecanoyl, n-C12:0) [cytosol]. 1,2 diacylglycerol transport via flipping (periplasm to cytoplasm, n-C12:0), no gene assigned.
- 1,2-Diacyl-sn-glycerol (ditetradecanoyl, n-C14:0) [periplasm] -> 1,2-Diacyl-sn-glycerol (ditetradecanoyl, n-C14:0) [cytosol]. 1,2 diacylglycerol transport via flipping (periplasm to cytoplasm, n-C14:0), no gene assigned.
- 1,2-Diacyl-sn-glycerol (ditetradec-7-enoyl, n-C14:1) [periplasm] -> 1,2-Diacyl-sn-glycerol (ditetradec-7-enoyl, n-C14:1) [cytosol]. 1,2 diacylglycerol transport via flipping (periplasm to cytoplasm, n-C14:1), no gene assigned.
- 1,2-Diacyl-sn-glycerol (dihexadecanoyl, n-C16:0) [periplasm] -> 1,2-Diacyl-sn-glycerol (dihexadecanoyl, n-C16:0) [cytosol]. 1,2 diacylglycerol transport via flipping (periplasm to cytoplasm, n-C16:0), no gene assigned.
- 1,2-Diacyl-sn-glycerol (dihexadec-9-enoyl, n-C16:1) [periplasm] -> 1,2-Diacyl-sn-glycerol (dihexadec-9-enoyl, n-C16:1) [cytosol]. 1,2 diacylglycerol transport via flipping (periplasm to cytoplasm, n-C16:1), no gene assigned.
- 1,2-Diacyl-sn-glycerol (dioctadecanoyl, n-C18:0) [periplasm] -> 1,2-Diacyl-sn-glycerol (dioctadecanoyl, n-C18:0) [cytosol]. 1,2 diacylglycerol transport via flipping (periplasm to cytoplasm, n-C18:0), no gene assigned.
- 1,2-Diacyl-sn-glycerol (dioctadec-11-enoyl, n-C18:1) [periplasm] -> 1,2-Diacyl-sn-glycerol (dioctadec-11-enoyl, n-C18:1) [cytosol]. 1,2 diacylglycerol transport via flipping (periplasm to cytoplasm, n-C18:1), no gene assigned.
- (R)-Propane-1,2-diol [periplasm] <-> (R)-Propane-1,2-diol [cytosol]. (R)-Propane-1,2-diol facilitated transport (periplasm), no gene assigned.
- (S)-Propane-1,2-diol [periplasm] <-> (S)-Propane-1,2-diol [cytosol]. (S)-Propane-1,2-diol facilitated transport (periplasm), no gene assigned.
- 1,4-alpha-D-glucan [periplasm] + ATP [cytosol] + H2O [cytosol] -> 1,4-alpha-D-glucan [cytosol] + ADP [cytosol] + H+ [cytosol] + Phosphate [cytosol]. 1,4-alpha-D-glucan transport via ABC system (periplasm), encoded by malE and malF and malG and malK.
- 2,3-diaminopropionate [periplasm] + H+ [periplasm] -> 2,3-diaminopropionate [cytosol] + H+ [cytosol]. 2,3-diaminopropionate transport in via proton symport, no gene assigned.
- 2-dodecanoyl-sn-glycerol 3-phosphate [periplasm] -> 2-dodecanoyl-sn-glycerol 3-phosphate [cytosol]. 2-Acyl-sn-glycero-3-phosphatidate (n-C12:0) transporter via facilitated diffusion (periplasm), encoded by ygeD.
- 2-tetradecanoyl-sn-glycerol 3-phosphate [periplasm] -> 2-tetradecanoyl-sn-glycerol 3-phosphate [cytosol]. 2-Acyl-sn-glycero-3-phosphatidate (n-C14:0) transporter via facilitated diffusion (periplasm), encoded by ygeD.
- 2-tetradec-7-enoyl-sn-glycerol 3-phosphate [periplasm] -> 2-tetradec-7-enoyl-sn-glycerol 3-phosphate [cytosol]. 2-Acyl-sn-glycero-3-phosphatidate (n-C14:1) transporter via facilitated diffusion (periplasm), encoded by ygeD.
- 2-hexadecanoyl-sn-glycerol 3-phosphate [periplasm] -> 2-hexadecanoyl-sn-glycerol 3-phosphate [cytosol]. 2-Acyl-sn-glycero-3-phosphatidate (n-C16:0) transporter via facilitated diffusion (periplasm), encoded by ygeD.
- 2-hexadec-9-enoyl-sn-glycerol 3-phosphate [periplasm] -> 2-hexadec-9-enoyl-sn-glycerol 3-phosphate [cytosol]. 2-Acyl-sn-glycero-3-phosphatidate (n-C16:1) transporter via facilitated diffusion (periplasm), encoded by ygeD.
- 2-octadecanoyl-sn-glycerol 3-phosphate [periplasm] -> 2-octadecanoyl-sn-glycerol 3-phosphate [cytosol]. 2-Acyl-sn-glycero-3-phosphatidate (n-C18:0) transporter via facilitated diffusion (periplasm), encoded by ygeD.
- 2-octadec-11-enoyl-sn-glycerol 3-phosphate [periplasm] -> 2-octadec-11-enoyl-sn-glycerol 3-phosphate [cytosol]. 2-Acyl-sn-glycero-3-phosphatidate (n-C18:1) transporter via facilitated diffusion (periplasm), encoded by ygeD.
- 2-Acyl-sn-glycero-3-phosphoethanolamine (n-C12:0) [periplasm] -> 2-Acyl-sn-glycero-3-phosphoethanolamine (n-C12:0) [cytosol]. 2-Acyl-sn-glycero-3-phosphoethanolamine (n-C12:0) transporter via facilitated diffusion (periplasm), encoded by ygeD.
- 2-Acyl-sn-glycero-3-phosphoethanolamine (n-C14:0) [periplasm] -> 2-Acyl-sn-glycero-3-phosphoethanolamine (n-C14:0) [cytosol]. 2-Acyl-sn-glycero-3-phosphoethanolamine (n-C14:0) transporter via facilitated diffusion (periplasm), encoded by ygeD.
- 2-Acyl-sn-glycero-3-phosphoethanolamine (n-C14:1) [periplasm] -> 2-Acyl-sn-glycero-3-phosphoethanolamine (n-C14:1) [cytosol]. 2-Acyl-sn-glycero-3-phosphoethanolamine (n-C14:1) transporter via facilitated diffusion (periplasm), encoded by ygeD.
- 2-Acyl-sn-glycero-3-phosphoethanolamine (n-C16:0) [periplasm] -> 2-Acyl-sn-glycero-3-phosphoethanolamine (n-C16:0) [cytosol]. 2-Acyl-sn-glycero-3-phosphoethanolamine (n-C16:0) transporter via facilitated diffusion (periplasm), encoded by ygeD.
- 2-Acyl-sn-glycero-3-phosphoethanolamine (n-C16:1) [periplasm] -> 2-Acyl-sn-glycero-3-phosphoethanolamine (n-C16:1) [cytosol]. 2-Acyl-sn-glycero-3-phosphoethanolamine (n-C16:1) transporter via facilitated diffusion (periplasm), encoded by ygeD.
- 2-Acyl-sn-glycero-3-phosphoethanolamine (n-C18:0) [periplasm] -> 2-Acyl-sn-glycero-3-phosphoethanolamine (n-C18:0) [cytosol]. 2-Acyl-sn-glycero-3-phosphoethanolamine (n-C18:0) transporter via facilitated diffusion (periplasm), encoded by ygeD.
- 2-Acyl-sn-glycero-3-phosphoglycerol (n-C12:0) [periplasm] -> 2-Acyl-sn-glycero-3-phosphoglycerol (n-C12:0) [cytosol]. 2-Acyl-sn-glycero-3-phosphoglycerol (n-C12:0) transporter via facilitated diffusion (periplasm), encoded by ygeD.
- 2-Acyl-sn-glycero-3-phosphoglycerol (n-C14:0) [periplasm] -> 2-Acyl-sn-glycero-3-phosphoglycerol (n-C14:0) [cytosol]. 2-Acyl-sn-glycero-3-phosphoglycerol (n-C14:0) transporter via facilitated diffusion (periplasm), encoded by ygeD.
- 2-Acyl-sn-glycero-3-phosphoglycerol (n-C14:1) [periplasm] -> 2-Acyl-sn-glycero-3-phosphoglycerol (n-C14:1) [cytosol]. 2-Acyl-sn-glycero-3-phosphoglycerol (n-C14:1) transporter via facilitated diffusion (periplasm), encoded by ygeD.
- 2-Acyl-sn-glycero-3-phosphoglycerol (n-C16:0) [periplasm] -> 2-Acyl-sn-glycero-3-phosphoglycerol (n-C16:0) [cytosol]. 2-Acyl-sn-glycero-3-phosphoglycerol (n-C16:0) transporter via facilitated diffusion (periplasm), encoded by ygeD.
- 2-Acyl-sn-glycero-3-phosphoethanolamine (n-C18:1) [periplasm] -> 2-Acyl-sn-glycero-3-phosphoethanolamine (n-C18:1) [cytosol]. 2-Acyl-sn-glycero-3-phosphoethanolamine (n-C18:1) transporter via facilitated diffusion (periplasm), encoded by ygeD.
- 2-Acyl-sn-glycero-3-phosphoglycerol (n-C16:1) [periplasm] -> 2-Acyl-sn-glycero-3-phosphoglycerol (n-C16:1) [cytosol]. 2-Acyl-sn-glycero-3-phosphoglycerol (n-C16:1) transporter via facilitated diffusion (periplasm), encoded by ygeD.
- 2-Acyl-sn-glycero-3-phosphoglycerol (n-C18:0) [periplasm] -> 2-Acyl-sn-glycero-3-phosphoglycerol (n-C18:0) [cytosol]. 2-Acyl-sn-glycero-3-phosphoglycerol (n-C18:0) transporter via facilitated diffusion (periplasm), encoded by ygeD.
- 2-Acyl-sn-glycero-3-phosphoglycerol (n-C18:1) [periplasm] -> 2-Acyl-sn-glycero-3-phosphoglycerol (n-C18:1) [cytosol]. 2-Acyl-sn-glycero-3-phosphoglycerol (n-C18:1) transporter via facilitated diffusion (periplasm), encoded by ygeD.
- 5-Dehydro-D-gluconate [periplasm] + H+ [periplasm] <-> 5-Dehydro-D-gluconate [cytosol] + H+ [cytosol]. 5-Dehydro-D-gluconate transport via proton symport, reversible (periplasm), encoded by idnT.
- 5-Methylthio-D-ribose [cytosol] + H+ [cytosol] -> 5-Methylthio-D-ribose [periplasm] + H+ [periplasm]. 5-Methylthio-D-ribose transport via proton symport (periplasm), no gene assigned.
- 3-Hydroxypropanoate [cytosol] + H+ [cytosol] -> 3-Hydroxypropanoate [periplasm] + H+ [periplasm]. 3-hydroxypropionate transport via proton symport (periplasm), no gene assigned.
- Acetoacetate [periplasm] + H+ [periplasm] <-> Acetoacetate [cytosol] + H+ [cytosol]. Acetoacetate transport via proton symport  (periplasm), encoded by atoE.
- Acetaldehyde [periplasm] <-> Acetaldehyde [cytosol]. Acetaldehyde reversible transport (periplasm), spontaneous (no gene).
- O-Acetyl-L-serine [cytosol] -> O-Acetyl-L-serine [periplasm]. O-Acetyl-L-serine export via facilitated transport, encoded by yfiK or eamA.
- Acetate [periplasm] + H+ [periplasm] <-> Acetate [cytosol] + H+ [cytosol]. Acetate reversible transport via proton symport (periplasm), no gene assigned.
- Acetate [periplasm] + Sodium [periplasm] -> Acetate [cytosol] + Sodium [cytosol]. Na+/Acetate symport (periplasm), encoded by actP.
- Adenine [periplasm] + H+ [periplasm] <-> Adenine [cytosol] + H+ [cytosol]. Adenine transport via proton symport (reversible) (periplasm), encoded by yicE or yicO.
- N-Acetyl-D-glucosamine [periplasm] + Phosphoenolpyruvate [cytosol] -> N-Acetyl-D-glucosamine 6-phosphate [cytosol] + Pyruvate [cytosol]. N-Acetyl-D-glucosamine transport via PEP:Pyr PTS  (periplasm), encoded by (crr and ptsG and ptsH and ptsI) or (nagE and ptsH and ptsI).
- H+ [periplasm] + Pyruvate [periplasm] <-> H+ [cytosol] + Pyruvate [cytosol]. Pyruvate reversible transport via proton symport (periplasm), no gene assigned.
- N-Acetyl-D-mannosamine [periplasm] + Phosphoenolpyruvate [cytosol] -> N-Acetyl-D-mannosamine 6-phosphate [cytosol] + Pyruvate [cytosol]. N-acetyl-D-mannosamine transport via PTS  (periplasm), encoded by manX and manY and manZ and ptsH and ptsI.
- Adenosine [periplasm] + H+ [periplasm] -> Adenosine [cytosol] + H+ [cytosol]. Adenosine transport in via proton symport (periplasm), encoded by nupG or nupC.
- Adenosine [periplasm] + H+ [periplasm] <-> Adenosine [cytosol] + H+ [cytosol]. Adenosine transport in via proton symport (periplasm), encoded by xapB.
- N-Acetylmuramate [periplasm] + Phosphoenolpyruvate [cytosol] -> N-acetylmuramate 6-phosphate [cytosol] + Pyruvate [cytosol]. N-acetylmuramate transport via PEP:Pyr PTS (periplasm), encoded by crr and murP and ptsH and ptsI.
- Adenosylcobalamin [periplasm] + ATP [cytosol] + H2O [cytosol] -> Adenosylcobalamin [cytosol] + ADP [cytosol] + H+ [cytosol] + Phosphate [cytosol]. Adenosylcobalamin transport via ABC system (periplasm), encoded by btuC and btuD and btuF.
- N-Acetylneuraminate [periplasm] + H+ [periplasm] -> N-Acetylneuraminate [cytosol] + H+ [cytosol]. N-acetylneuraminate proton symport (periplasm), encoded by nanT.
- 2-Oxoglutarate [periplasm] + H+ [periplasm] <-> 2-Oxoglutarate [cytosol] + H+ [cytosol]. 2-oxoglutarate reversible transport via symport (periplasm), encoded by kgtP.
- D-Alanyl-D-alanine [periplasm] + ATP [cytosol] + H2O [cytosol] -> ADP [cytosol] + D-Alanyl-D-alanine [cytosol] + H+ [cytosol] + Phosphate [cytosol]. D-alanyl-D-alanine (DalaDala) transport via ABC system (periplasm), encoded by (ddpA and ddpB and ddpC and ddpD and ddpF) or (dppA and dppB and dppC and dppD and dppF).
- L-Alanine [periplasm] + ATP [cytosol] + H2O [cytosol] -> ADP [cytosol] + L-Alanine [cytosol] + H+ [cytosol] + Phosphate [cytosol]. L-alanine transport via ABC system (periplasm), encoded by livF and livG and livH and livJ and livM.
- L-Alanine [periplasm] + H+ [periplasm] <-> L-Alanine [cytosol] + H+ [cytosol]. L-alanine transport in via proton symport (periplasm), no gene assigned.
- L-Alanine [periplasm] + H+ [periplasm] -> L-Alanine [cytosol] + H+ [cytosol]. L-alanine transport in via proton symport (periplasm), encoded by cycA.
- L-Alanine [periplasm] + Sodium [periplasm] -> L-Alanine [cytosol] + Sodium [cytosol]. L-alanine transport in via sodium symport (periplasm), encoded by yaaJ.
- Allantoin [periplasm] + H+ [periplasm] <-> Allantoin [cytosol] + H+ [cytosol]. Allantoin transport in via proton symport (periplasm), encoded by ybbW.
- D-Allose [periplasm] + ATP [cytosol] + H2O [cytosol] -> ADP [cytosol] + D-Allose [cytosol] + H+ [cytosol] + Phosphate [cytosol]. D-allose transport via ABC system (periplasm), encoded by alsA and alsB and alsC.
- Aerobactin [periplasm] + ATP [cytosol] + H2O [cytosol] -> ADP [cytosol] + Aerobactin [cytosol] + H+ [cytosol] + Phosphate [cytosol]. Aerobactin transport via ABC system (periplasm), encoded by fhuB and fhuC and fhuD.
- Arbutin [periplasm] + Phosphoenolpyruvate [cytosol] -> Arbutin 6-phosphate [cytosol] + Pyruvate [cytosol]. Arbutin transport via PEP:Pyr PTS (periplasm), encoded by (bglF and ptsH and ptsI) or (ascF and ptsH and ptsI).
- Biotin [periplasm] + H+ [periplasm] -> Biotin [cytosol] + H+ [cytosol]. Biotin transport via proton symport (periplasm), no gene assigned.
- ATP [cytosol] + Butanesulfonate [periplasm] + H2O [cytosol] -> ADP [cytosol] + Butanesulfonate [cytosol] + H+ [cytosol] + Phosphate [cytosol]. Butanesulfonate transport via ABC system (periplasm), encoded by (ssuA and ssuB and ssuC) or (tauA and tauB and tauC).
- Butyrate (n-C4:0) [periplasm] + H+ [periplasm] <-> Butyrate (n-C4:0) [cytosol] + H+ [cytosol]. Butyrate transport via proton symport, reversible (periplasm), encoded by atoE.
- ATP [cytosol] + Cys Gly [periplasm] + H2O [cytosol] -> ADP [cytosol] + Cys Gly [cytosol] + H+ [cytosol] + Phosphate [cytosol]. L-Cysteinylglycine (Cys-Gly) transport via ABC system (periplasm), encoded by dppA and dppB and dppC and dppD and dppF.
- ATP [cytosol] + Choline [periplasm] + H2O [cytosol] -> ADP [cytosol] + Choline [cytosol] + H+ [cytosol] + Phosphate [cytosol]. Choline transport via ABC system (periplasm), encoded by yehW and yehX and yehY and yehZ.
- Choline [periplasm] + H+ [periplasm] -> Choline [cytosol] + H+ [cytosol]. Choline transport via proton symport (periplasm), encoded by betT or yeaV.
- N,N'-diacetylchitobiose [periplasm] + Phosphoenolpyruvate [cytosol] -> Diacetylchitobiose-6-phosphate [cytosol] + Pyruvate [cytosol]. Chitobiose transport via PEP:Pyr PTS (periplasm), encoded by ptsI.
- ATP [cytosol] + Cobinamide [periplasm] + H2O [cytosol] -> ADP [cytosol] + Cobinamide [cytosol] + H+ [cytosol] + Phosphate [cytosol]. Cobinamide transport via ABC system (uptake, periplasm) (EC 3.6.3.33), encoded by btuC and btuD and btuF.
- ATP [cytosol] + Cob(I)alamin [periplasm] + H2O [cytosol] -> ADP [cytosol] + Cob(I)alamin [cytosol] + H+ [cytosol] + Phosphate [cytosol]. Cob(1)alamin transport via ABC system (periplasm) (EC 3.6.3.33), encoded by btuC and btuD and btuF.
- L-Ascorbate [periplasm] + Phosphoenolpyruvate [cytosol] -> L-ascorbate-6-phosphate [cytosol] + Pyruvate [cytosol]. L-ascorbate transport via PEP:Pyr PTS (periplasm), encoded by ptsH and ptsI and ulaC and ulaB and ulaA.
- CO2 [periplasm] <-> CO2 [cytosol]. CO2 transporter via diffusion (periplasm), spontaneous (no gene).
- ATP [cytosol] + Coprogen [periplasm] + H2O [cytosol] -> ADP [cytosol] + Coprogen [cytosol] + H+ [cytosol] + Phosphate [cytosol]. Coprogen transport via ABC system (periplasm), encoded by fhuB and fhuC and fhuD.
- Cytidine [periplasm] + H+ [periplasm] -> Cytidine [cytosol] + H+ [cytosol]. Cytidine transport in via proton symport (periplasm), encoded by nupC or nupG.
- Cytidine [periplasm] + H+ [periplasm] <-> Cytidine [cytosol] + H+ [cytosol]. Cytidine transport in via proton symport (periplasm), encoded by xapB.
- ATP [cytosol] + L-Carnitine [periplasm] + H2O [cytosol] -> ADP [cytosol] + L-Carnitine [cytosol] + H+ [cytosol] + Phosphate [cytosol]. L-carnitine transport via ABC system (periplasm), encoded by proV and proW and proX.
- L-Carnitine [periplasm] + H+ [periplasm] <-> L-Carnitine [cytosol] + H+ [cytosol]. L-carnitine outward transport (H+ antiport), encoded by proP.
- L-Carnitine [periplasm] + Gamma-butyrobetaine [cytosol] -> L-Carnitine [cytosol] + Gamma-butyrobetaine [periplasm]. Carnitine/butyrobetaine antiporter (periplasm), encoded by caiT.
- L-Asparagine [periplasm] + ATP [cytosol] + H2O [cytosol] -> ADP [cytosol] + L-Asparagine [cytosol] + H+ [cytosol] + Phosphate [cytosol]. L-asparagine transport via ABC system (periplasm), no gene assigned.
- L-Asparagine [periplasm] + H+ [periplasm] <-> L-Asparagine [cytosol] + H+ [cytosol]. L-asparagine reversible transport via proton symport (periplasm), encoded by ansP.
- H+ [periplasm] + D-Lactate [periplasm] <-> H+ [cytosol] + D-Lactate [cytosol]. D-lactate transport via proton symport (periplasm), encoded by glcA.
- ATP [cytosol] + Crotonobetaine [periplasm] + H2O [cytosol] -> ADP [cytosol] + Crotonobetaine [cytosol] + H+ [cytosol] + Phosphate [cytosol]. Crotonobetaine transport via ABC system (periplasm), encoded by proV and proW and proX.
- Crotonobetaine [periplasm] + H+ [periplasm] <-> Crotonobetaine [cytosol] + H+ [cytosol]. Cronobetaine outward transport (H+ antiport), encoded by proP.
- Deoxyadenosine [periplasm] + H+ [periplasm] -> Deoxyadenosine [cytosol] + H+ [cytosol]. Deoxyadenosine transport in via proton symport (periplasm), encoded by nupG or nupC.
- Arsenite [cytosol] + ATP [cytosol] + H2O [cytosol] -> ADP [cytosol] + Arsenite [periplasm] + H+ [cytosol] + Phosphate [cytosol]. Arsenite efflux via ATP hydrolysis (periplasm) (EC 3.6.3.16), encoded by arsB.
- D-Alanine [periplasm] + H+ [periplasm] -> D-Alanine [cytosol] + H+ [cytosol]. D-alanine transport in via proton symport (periplasm), encoded by cycA.
- Cyanate [periplasm] + H+ [periplasm] -> Cyanate [cytosol] + H+ [cytosol]. Cyanate transport via proton symport (periplasm), encoded by cynX.
- Meso-2,6-Diaminoheptanedioate [periplasm] + ATP [cytosol] + H2O [cytosol] -> Meso-2,6-Diaminoheptanedioate [cytosol] + ADP [cytosol] + H+ [cytosol] + Phosphate [cytosol]. M-diaminopimelic acid ABC transport (periplasm), no gene assigned.
- ATP [cytosol] + D-Cysteine [periplasm] + H2O [cytosol] -> ADP [cytosol] + D-Cysteine [cytosol] + H+ [cytosol] + Phosphate [cytosol]. D-cysteine uptake via ABC system (periplasm), no gene assigned.
- Deoxycytidine [periplasm] + H+ [periplasm] -> Deoxycytidine [cytosol] + H+ [cytosol]. Deoxycytidine transport in via proton symport (periplasm), encoded by nupC or nupG.
- 2-Dehydro-3-deoxy-D-gluconate [periplasm] + H+ [periplasm] <-> 2-Dehydro-3-deoxy-D-gluconate [cytosol] + H+ [cytosol]. 2-dehydro-3-deoxy-D-gluconate transport via proton symport, reversible (periplasm), encoded by kdgT.
- Dimethyl sulfoxide [periplasm] <-> Dimethyl sulfoxide [cytosol]. Dimethyl sulfoxide transport via diffusion (periplasm), spontaneous (no gene).
- Deoxyguanosine [periplasm] + H+ [periplasm] -> Deoxyguanosine [cytosol] + H+ [cytosol]. Deoxyguanosine transport in via proton symport (periplasm), encoded by nupG.
- Dihydroxyacetone [periplasm] <-> Dihydroxyacetone [cytosol]. Dihydroxyacetone transport via facilitated diffusion (periplasm), no gene assigned.
- H+ [periplasm] + D-Serine [periplasm] -> H+ [cytosol] + D-Serine [cytosol]. D-serine transport in via proton symport (periplasm), encoded by cycA.
- L-Aspartate [periplasm] + ATP [cytosol] + H2O [cytosol] -> ADP [cytosol] + L-Aspartate [cytosol] + H+ [cytosol] + Phosphate [cytosol]. L-aspartate transport via ABC system (periplasm) (EC 3.6.3.21), encoded by gltI and gltJ and gltK and gltL.
- L-Aspartate [periplasm] + H+ [periplasm] <-> L-Aspartate [cytosol] + H+ [cytosol]. L-aspartate transport in via proton symport (periplasm), no gene assigned.
- Deoxyuridine [periplasm] + H+ [periplasm] -> Deoxyuridine [cytosol] + H+ [cytosol]. Deoxyuridine transport in via proton symport (periplasm), encoded by nupG or nupC.
- L-Aspartate [periplasm] + 2 H+ [periplasm] -> L-Aspartate [cytosol] + 2 H+ [cytosol]. Aspartate transport via proton symport (2 H) (periplasm), encoded by dctA.
- Deoxyinosine [periplasm] + H+ [periplasm] -> Deoxyinosine [cytosol] + H+ [cytosol]. Deoxyinosine transport in via proton symport (periplasm), encoded by nupG.
- L-Aspartate [periplasm] + 3 H+ [periplasm] -> L-Aspartate [cytosol] + 3 H+ [cytosol]. L-asparate transport via proton symport (3 H) (periplasm), encoded by dcuA or dcuB.
- L-Aspartate [periplasm] + H+ [periplasm] -> L-Aspartate [cytosol] + H+ [cytosol]. L-aspartate transport in via proton symport (periplasm), encoded by gltP.
- Formaldehyde [periplasm] <-> Formaldehyde [cytosol]. Formaldehyde transport via diffusion (periplasm), spontaneous (no gene).
- Ethanolamine [periplasm] + H+ [periplasm] -> Ethanolamine [cytosol] + H+ [cytosol]. Ethanolamine transport in via proton symport, no gene assigned.
- ATP [cytosol] + Ethanesulfonate [periplasm] + H2O [cytosol] -> ADP [cytosol] + Ethanesulfonate [cytosol] + H+ [cytosol] + Phosphate [cytosol]. Ethanesulfonate transport via ABC system (periplasm), encoded by ssuA and ssuB and ssuC.
- Ethanol [periplasm] <-> Ethanol [cytosol]. Ethanol reversible transport via diffusion (periplasm), spontaneous (no gene).
- Beta-Alanine [periplasm] + H+ [periplasm] -> Beta-Alanine [cytosol] + H+ [cytosol]. Beta-alanine transport in via proton symport (periplasm), encoded by cycA.
- D-Fructose 6-phosphate [periplasm] + 2 Phosphate [cytosol] -> D-Fructose 6-phosphate [cytosol] + 2 Phosphate [periplasm]. Fructose-6-phosphate transport via phosphate antiport (periplasm), encoded by uhpT.
- Fructoselysine [periplasm] + H+ [periplasm] -> Fructoselysine [cytosol] + H+ [cytosol]. Fructoselysine transport via proton symport (periplasm), encoded by frlA.
- D-Fructose [periplasm] + Phosphoenolpyruvate [cytosol] -> D-Fructose 6-phosphate [cytosol] + Pyruvate [cytosol]. Fructose transport via PEP:Pyr PTS (f6p generating) (periplasm), encoded by manX and manY and manZ and ptsH and ptsI.
- D-Fructose [periplasm] + Phosphoenolpyruvate [cytosol] -> D-Fructose 1-phosphate [cytosol] + Pyruvate [cytosol]. D-fructose transport via PEP:Pyr PTS (periplasm), encoded by fruA and fruB and ptsH and ptsI.
- ATP [cytosol] + Glycerophosphoserine [periplasm] + H2O [cytosol] -> ADP [cytosol] + Glycerophosphoserine [cytosol] + H+ [cytosol] + Phosphate [cytosol]. Sn-glycerol-3-phosphoserine transport via ABC system (periplasm), encoded by ugpA and ugpB and ugpC and ugpE.
- L-Fucose [periplasm] + H+ [periplasm] <-> L-Fucose [cytosol] + H+ [cytosol]. L-fucose transport via proton symport (periplasm), encoded by fucP.
- D-Glucose 6-phosphate [periplasm] + 2 Phosphate [cytosol] -> D-Glucose 6-phosphate [cytosol] + 2 Phosphate [periplasm]. Glucose-6-phosphate transport via phosphate antiport (periplasm), encoded by uhpT.
- Fumarate [periplasm] + 2 H+ [periplasm] -> Fumarate [cytosol] + 2 H+ [cytosol]. Fumarate transport via proton symport (2 H) (periplasm), encoded by dctA.
- Fumarate [periplasm] + 3 H+ [periplasm] -> Fumarate [cytosol] + 3 H+ [cytosol]. Fumarate transport via proton symport (3 H) (periplasm), encoded by dcuA or dcuB or dcuC.
- D-Galactonate [periplasm] + H+ [periplasm] -> D-Galactonate [cytosol] + H+ [cytosol]. D-galactonate transport via proton symport (periplasm), encoded by dgoT.
- D-Galactarate [periplasm] + H+ [periplasm] <-> D-Galactarate [cytosol] + H+ [cytosol]. D-galactarte transport via proton symport, reversible (periplasm), encoded by gudP or garP.
- Galactitol [periplasm] + Phosphoenolpyruvate [cytosol] -> Galactitol 1-phosphate [cytosol] + Pyruvate [cytosol]. Galactitol transport via PEP:Pyr PTS (periplasm), encoded by gatA and gatB and gatC and ptsH and ptsI.
- ATP [cytosol] + Sn-Glycero-3-phosphocholine [periplasm] + H2O [cytosol] -> ADP [cytosol] + Sn-Glycero-3-phosphocholine [cytosol] + H+ [cytosol] + Phosphate [cytosol]. Sn-glycerol-3-phosphocholine transport via ABC system (periplasm), encoded by ugpA and ugpB and ugpC and ugpE.
- D-Galacturonate [periplasm] + H+ [periplasm] <-> D-Galacturonate [cytosol] + H+ [cytosol]. D-galacturonate transport via proton symport, reversible (periplasm), encoded by exuT.
- ATP [cytosol] + D-Galactose [periplasm] + H2O [cytosol] -> ADP [cytosol] + D-Galactose [cytosol] + H+ [cytosol] + Phosphate [cytosol]. D-galactose transport via ABC system (periplasm) (EC 3.6.3.17), encoded by (mglA and mglB and mglC) or (yjfF and ytfQ and ytfR and ytfT).
- D-Galactose [periplasm] + H+ [periplasm] -> D-Galactose [cytosol] + H+ [cytosol]. D-galactose transport in via proton symport (periplasm), encoded by galP.
- D-Glucosamine 6-phosphate [periplasm] + 2 Phosphate [cytosol] -> D-Glucosamine 6-phosphate [cytosol] + 2 Phosphate [periplasm]. D-Glucosamine 6-phosphate transport via phosphate antiport (periplasm), encoded by uhpT.
- ATP [cytosol] + Sn-Glycero-3-phosphoethanolamine [periplasm] + H2O [cytosol] -> ADP [cytosol] + Sn-Glycero-3-phosphoethanolamine [cytosol] + H+ [cytosol] + Phosphate [cytosol]. Sn-glycerol-3-phosphoethanolamine transport via ABC system (periplasm), encoded by ugpA and ugpB and ugpC and ugpE.
- ATP [cytosol] + Glycerophosphoglycerol [periplasm] + H2O [cytosol] -> ADP [cytosol] + Glycerophosphoglycerol [cytosol] + H+ [cytosol] + Phosphate [cytosol]. Sn-glycerol-3-phosphoglycerol transport via ABC system (periplasm), encoded by ugpA and ugpB and ugpC and ugpE.
- D-Glucosamine [periplasm] + Phosphoenolpyruvate [cytosol] -> D-Glucosamine 6-phosphate [cytosol] + Pyruvate [cytosol]. D-glucosamine transport via PEP:Pyr PTS (periplasm), encoded by manX and manY and manZ and ptsH and ptsI.
- ATP [cytosol] + Sn-Glycero-3-phospho-1-inositol [periplasm] + H2O [cytosol] -> ADP [cytosol] + Sn-Glycero-3-phospho-1-inositol [cytosol] + H+ [cytosol] + Phosphate [cytosol]. Sn-glycerol-3-phosphoethanolamine transport via ABC system (periplasm), encoded by ugpA and ugpB and ugpC and ugpE.
- D-Gluconate [periplasm] + H+ [periplasm] <-> D-Gluconate [cytosol] + H+ [cytosol]. D-gluconate transport via proton symport, reversible (periplasm), encoded by gntU or gntT or idnT.
- D-Glyceraldehyde [periplasm] <-> D-Glyceraldehyde [cytosol]. Glyceraldehyde facilitated diffusion (periplasm), encoded by glpF.
- D-Glucarate [periplasm] + H+ [periplasm] <-> D-Glucarate [cytosol] + H+ [cytosol]. D-glucarate transport via proton symport, reversible (periplasm), encoded by garP or gudP.
- ATP [cytosol] + Glycine betaine [periplasm] + H2O [cytosol] -> ADP [cytosol] + Glycine betaine [cytosol] + H+ [cytosol] + Phosphate [cytosol]. Glycine betaine transport via ABC system (periplasm), encoded by yehW and yehX and yehY and yehZ.
- Glycine betaine [periplasm] + H+ [periplasm] -> Glycine betaine [cytosol] + H+ [cytosol]. Glycine betaine transport via proton symport (periplasm), encoded by yeaV or proP.
- D-Glucuronate [periplasm] + H+ [periplasm] <-> D-Glucuronate [cytosol] + H+ [cytosol]. D-glucuronate transport via proton symport, reversible (periplasm), encoded by kdgT or exuT.
- ATP [cytosol] + Glycerol 2-phosphate [periplasm] + H2O [cytosol] -> ADP [cytosol] + Glycerol 2-phosphate [cytosol] + H+ [cytosol] + Phosphate [cytosol]. Sn-Glycerol 2-phosphate transport via ABC system (periplasm), encoded by ugpA and ugpB and ugpC and ugpE.
- ATP [cytosol] + Glycerol 3-phosphate [periplasm] + H2O [cytosol] -> ADP [cytosol] + Glycerol 3-phosphate [cytosol] + H+ [cytosol] + Phosphate [cytosol]. Sn-Glycerol 3-phosphate transport via ABC system (periplasm) (EC 3.6.3.20), encoded by ugpA and ugpB and ugpC and ugpE.
- Glycerol 3-phosphate [periplasm] + Phosphate [cytosol] -> Glycerol 3-phosphate [cytosol] + Phosphate [periplasm]. Glycerol-3-phosphate : phosphate antiporter (periplasm), encoded by glpT.
- ATP [cytosol] + D-Glucose [periplasm] + H2O [cytosol] -> ADP [cytosol] + D-Glucose [cytosol] + H+ [cytosol] + Phosphate [cytosol]. D-glucose transport via ABC system (periplasm) (EC 3.6.3.17), encoded by mglA and mglB and mglC.
- D-Glucose [periplasm] + Phosphoenolpyruvate [cytosol] -> D-Glucose 6-phosphate [cytosol] + Pyruvate [cytosol]. D-glucose transport via PEP:Pyr PTS (periplasm), encoded by (crr and malX and ptsH and ptsI) or (crr and ptsG and ptsH and ptsI) or (manX and manY and manZ and ptsH and ptsI).
- D-Glucose [periplasm] + H+ [periplasm] -> D-Glucose [cytosol] + H+ [cytosol]. D-glucose transport in via proton symport (periplasm), encoded by galP.
- (R)-Glycerate [periplasm] + H+ [periplasm] <-> (R)-Glycerate [cytosol] + H+ [cytosol]. D-glycerate transport via proton symport, reversible (periplasm), encoded by gudP or garP.
- ATP [cytosol] + L-Glutamine [periplasm] + H2O [cytosol] -> ADP [cytosol] + L-Glutamine [cytosol] + H+ [cytosol] + Phosphate [cytosol]. L-glutamine transport via ABC system (periplasm) (EC 3.6.3.21), encoded by glnH and glnP and glnQ.
- Glycolate [periplasm] + H+ [periplasm] <-> Glycolate [cytosol] + H+ [cytosol]. Glycolate transport via proton symport, reversible (periplasm), encoded by glcA.
- Glycolate [periplasm] + Sodium [periplasm] -> Glycolate [cytosol] + Sodium [cytosol]. Glycolate transport via sodium symport (periplasm), encoded by actP.
- Enterochelin [cytosol] + H+ [periplasm] -> Enterochelin [periplasm] + H+ [cytosol]. Enterochelin transport (secretion), encoded by entS.
- Glycerol [cytosol] <-> Glycerol [periplasm]. Glycerol transport via channel (periplasm), encoded by glpF (can also be spontaneous).
- ATP [cytosol] + L-Glutamate [periplasm] + H2O [cytosol] -> ADP [cytosol] + L-Glutamate [cytosol] + H+ [cytosol] + Phosphate [cytosol]. L-glutamate transport via ABC system (periplasm) (EC 3.6.3.21), encoded by gltI and gltJ and gltK and gltL.
- 4-Aminobutanoate [cytosol] + L-Glutamate [periplasm] <-> 4-Aminobutanoate [periplasm] + L-Glutamate [cytosol]. 4-aminobutyrate/glutamate antiport (periplasm), encoded by gadC.
- 4-Aminobutanoate [periplasm] + H+ [periplasm] -> 4-Aminobutanoate [cytosol] + H+ [cytosol]. 4-aminobutyrate transport in via proton symport (periplasm), encoded by gabP.
- L-Glutamate [periplasm] + H+ [periplasm] <-> L-Glutamate [cytosol] + H+ [cytosol]. L-glutamate transport via proton symport, reversible (periplasm), encoded by gltP.
- L-Glutamate [periplasm] + Sodium [periplasm] -> L-Glutamate [cytosol] + Sodium [cytosol]. Na+/glutamate symport (periplasm), encoded by gltS.
- Glycine [periplasm] + H+ [periplasm] -> Glycine [cytosol] + H+ [cytosol]. Glycine transport in via proton symport (periplasm), encoded by cycA or yeaV.
- Glycine [periplasm] + H+ [periplasm] <-> Glycine [cytosol] + H+ [cytosol]. Glycine transport in via proton symport (periplasm), no gene assigned.
- Glycine [periplasm] + Sodium [periplasm] -> Glycine [cytosol] + Sodium [cytosol]. Glycine transport in via sodium symport (periplasm), encoded by yaaJ.
- Guanosine [periplasm] + H+ [periplasm] -> Guanosine [cytosol] + H+ [cytosol]. Guanosine transport in via proton symport (periplasm), encoded by nupG.
- Guanine [periplasm] + H+ [periplasm] -> Guanine [cytosol] + H+ [cytosol]. Guanine transport in via proton symport (periplasm), encoded by yicE.
- Guanine [periplasm] <-> Guanine [cytosol]. Guanine transport via diffusion (periplasm), no gene assigned.
- H2O [periplasm] <-> H2O [cytosol]. H2O transport via diffusion (periplasm), encoded by aqpZ (can also be spontaneous).
- H+ [periplasm] + Hexanoate (n-C6:0) [periplasm] <-> H+ [cytosol] + Hexanoate (n-C6:0) [cytosol]. Hexanoate transport via proton symport, reversible (periplasm), encoded by atoE.
- Hydrogen sulfide [cytosol] -> Hydrogen sulfide [periplasm]. H2s transport (periplasm), spontaneous (no gene).
- Hydrogen [periplasm] <-> Hydrogen [cytosol]. Hydrogen transport diffusion (periplasm), spontaneous (no gene).
- ATP [cytosol] + H2O [cytosol] + L-Histidine [periplasm] -> ADP [cytosol] + H+ [cytosol] + L-Histidine [cytosol] + Phosphate [cytosol]. L-histidine transport via ABC system (periplasm) (EC 3.6.3.21), encoded by hisJ and hisM and hisP and hisQ.
- H+ [periplasm] + L-Histidine [periplasm] <-> H+ [cytosol] + L-Histidine [cytosol]. L-histidine reversible transport via proton symport (periplasm), encoded by aroP.
- 3-hydroxycinnamic acid [periplasm] + H+ [periplasm] <-> 3-hydroxycinnamic acid [cytosol] + H+ [cytosol]. 3-hydroxycinnamic acid transport via proton symport, reversible (periplasm), encoded by mhpT.
- H+ [periplasm] + L-Homoserine [cytosol] -> H+ [cytosol] + L-Homoserine [periplasm]. L-homoserineserine efflux via proton symport, encoded by rhtA or rhtB.
- 3-(3-hydroxy-phenyl)propionate [periplasm] + H+ [periplasm] <-> 3-(3-hydroxy-phenyl)propionate [cytosol] + H+ [cytosol]. 3-(3-hydroxyphenyl)propionate transport via proton symport, reversible (periplasm), encoded by mhpT.
- Hypoxanthine [periplasm] <-> Hypoxanthine [cytosol]. Hypoxanthine transport (periplasm), no gene assigned.
- H+ [periplasm] + L-Idonate [periplasm] <-> H+ [cytosol] + L-Idonate [cytosol]. L-idonate transport via proton symport, reversible (periplasm) (EC 3.6.3), encoded by idnT.
- ATP [cytosol] + H2O [cytosol] + L-Isoleucine [periplasm] -> ADP [cytosol] + H+ [cytosol] + L-Isoleucine [cytosol] + Phosphate [cytosol]. L-isoleucine transport via ABC system (periplasm), encoded by livF and livG and livH and livJ and livM.
- H+ [periplasm] + L-Isoleucine [periplasm] <-> H+ [cytosol] + L-Isoleucine [cytosol]. L-isoleucine reversible transport via proton symport (periplasm), encoded by brnQ.
- H+ [periplasm] + L-Lactate [periplasm] <-> H+ [cytosol] + L-Lactate [cytosol]. L-lactate reversible transport via proton symport (periplasm), encoded by glcA.
- H+ [periplasm] + Indole [periplasm] <-> H+ [cytosol] + Indole [cytosol]. Indole transport via proton symport, reversible (periplasm), encoded by mtr.
- L-alanine-D-glutamate [periplasm] + H+ [periplasm] -> L-alanine-D-glutamate [cytosol] + H+ [cytosol]. L-alanyl-D-glutamate transport in via proton symport (periplasm), encoded by tppB or yhiP or yjdL or ybgH.

Subsystem: Transport, Inner Membrane